Drug: Buprenorphine (JAN/INN)
KEGG drug D07132
Also called: Temgesic (TN)

Properties:
Formula: C29H41NO4
Exact mass: 467.3036
Mol weight: 467.64

Efficacy:
Analgesic, Opioid receptor agonist/antagonist

Targets:
OPRK1
OPRM1

Pathways of the targets:
Neuroactive ligand-receptor interaction (hsa04080)

Metabolism:
Enzyme: CYP3A4

Class:
Analgesic
DG01984  Opioid analgesics
DG01586  Opioid receptor antagonist
Metabolizing enzyme substrate
DG01633  CYP3A/CYP3A4 substrate
DG02913  CYP3A4 substrate

Classification:
Anatomical Therapeutic Chemical (ATC) classification > N NERVOUS SYSTEM > N02 ANALGESICS > N02A OPIOIDS > N02AE Oripavine derivatives > N02AE01 Buprenorphine
Anatomical Therapeutic Chemical (ATC) classification > N NERVOUS SYSTEM > N07 OTHER NERVOUS SYSTEM DRUGS > N07B DRUGS USED IN ADDICTIVE DISORDERS > N07BC Drugs used in opioid dependence > N07BC01 Buprenorphine
USP drug classification > Analgesics > Opioid Analgesics, Long-acting > Buprenorphine
USP drug classification > Anti-Addiction/Substance Abuse Treatment Agents > Opioid Dependence > Buprenorphine
Therapeutic category of drugs in Japan > 1  Agents affecting nervous system and sensory organs > 11  Agents affecting central nervous system > 114  Antipyretics and analgesics, anti-inflammatory agents > 1149  Others
Drug groups > Analgesic > DG01984  Opioid analgesics > DG00820  Buprenorphine
Drug groups > Analgesic > DG01586  Opioid receptor antagonist > DG00820  Buprenorphine
Drug groups > Metabolizing enzyme substrate > DG01633  CYP3A/CYP3A4 substrate > DG02913  CYP3A4 substrate > DG00820  Buprenorphine
Target-based classification of drugs > G Protein-coupled receptors > Rhodopsin family > Opioid > OPRM1
Target-based classification of drugs > G Protein-coupled receptors > Rhodopsin family > Opioid > OPRK1
New drug approvals in Europe [br08329.html] > European public assessment reports (EPAR) authorised medicine
New drug approvals in Japan [br08318.html] > Drugs with new active ingredients
New drug approvals in the USA, Europe and Japan [br08328.html] > Approval dates by FDA, EMA and PMDA
Drug metabolizing enzymes and transporters [br08309.html] > Drug metabolizing enzymes
Narcotics and psychotropics in Japan [br08308.html] > Psychotropics by Cabinet order Article 3 (78 substances)

Comment:
Morphinan derivative, Oripavine derivative
Same as: C08007
Therapeutic category: 1149
ATC code: N02AE01 N07BC01
Chemical structure group: DG00820
Product (DG00820): D07132<JP/US> D00836<JP/US>
Product (mixture): D10250<US>

Cross-references:
CAS: 52485-79-7
PubChem: 51091471
ChEBI: 3216
LigandBox: D07132
J-GLOBAL: J291.229E
